thiacloprid
Rattus norvegicus, Comparative Toxicogenomics Database, MeSH C417209

Thiacloprid results in decreased expression of mRNA:
- Cyp7a1, Eln, Ky, Megf11, Slc6a1 (PMID 33426623)
- Cat, Gpx1, Sod1 (PMID 28692354)

Thiacloprid results in increased expression of mRNA:
- Abcc3, Aldh1a1, Cyp2b2, Cyp3a23-3a1, Mme (PMID 33426623)
- Hmgb1, Nos2 (PMID 34564187)

Thiacloprid results in increased expression of protein:
- Il10, Il1b, Il6 (PMID 34564187)
- Gpt (PMID 31328355)

Thiacloprid results in decreased activity of protein:
- Ache (PMID 21251949)
- Cat (PMID 28692354)

Thiacloprid results in decreased expression of protein:
- Alb (PMID 34564187)

Interactions in context:
- [thiacloprid co-treated with clothianidin] results in increased expression of ABCC3 mRNA (PMID 33426623)
- [thiacloprid co-treated with enilconazole] results in increased expression of ABCC3 mRNA (PMID 33426623)
- astaxanthine inhibits the reaction [thiacloprid results in decreased expression of ALB protein] (PMID 34564187)
- [thiacloprid co-treated with clothianidin] results in increased expression of ALDH1A1 mRNA (PMID 33426623)
- [thiacloprid co-treated with enilconazole] results in increased expression of ALDH1A1 mRNA (PMID 33426623)
- astaxanthine inhibits the reaction [thiacloprid results in decreased activity of CAT protein] (PMID 34564187)
- Polysaccharides inhibits the reaction [thiacloprid results in decreased activity of CAT protein] (PMID 28692354)
- Polysaccharides inhibits the reaction [thiacloprid results in decreased expression of CAT mRNA] (PMID 28692354)
- thiacloprid results in increased activity of [NACHRA8 protein co-treated with CHRNB2 protein] (PMID 25459289)
- thiacloprid results in increased activity of [NACHRALPHA1 protein co-treated with CHRNB2 protein] (PMID 16981889, 25459289)
- [thiacloprid co-treated with clothianidin] results in increased expression of CYP2B2 mRNA (PMID 33426623)
- [thiacloprid co-treated with enilconazole] results in increased expression of CYP2B2 mRNA (PMID 33426623)
- [thiacloprid co-treated with clothianidin] results in increased expression of CYP3A23-3A1 mRNA (PMID 33426623)
- [thiacloprid co-treated with enilconazole] results in increased expression of CYP3A23-3A1 mRNA (PMID 33426623)
- [thiacloprid co-treated with clothianidin] results in decreased expression of CYP7A1 mRNA (PMID 33426623)
- [thiacloprid co-treated with enilconazole] results in decreased expression of CYP7A1 mRNA (PMID 33426623)
- [thiacloprid co-treated with clothianidin] results in decreased expression of ELN mRNA (PMID 33426623)
- [thiacloprid co-treated with enilconazole] results in decreased expression of ELN mRNA (PMID 33426623)
- astaxanthine inhibits the reaction [thiacloprid results in increased expression of GPT protein] (PMID 34564187)
- Polysaccharides inhibits the reaction [thiacloprid results in increased expression of GPT protein] (PMID 31328355)
- Polysaccharides inhibits the reaction [thiacloprid results in decreased expression of GPX1 mRNA] (PMID 28692354)
- astaxanthine inhibits the reaction [thiacloprid results in increased expression of HMGB1 mRNA] (PMID 34564187)
- astaxanthine inhibits the reaction [thiacloprid results in increased expression of IL10 protein] (PMID 34564187)
- astaxanthine inhibits the reaction [thiacloprid results in increased expression of IL1B protein] (PMID 34564187)
- [thiacloprid co-treated with clothianidin] results in decreased expression of KY mRNA (PMID 33426623)
- [thiacloprid co-treated with enilconazole] results in decreased expression of KY mRNA (PMID 33426623)
- [thiacloprid co-treated with clothianidin] results in decreased expression of MEGF11 mRNA (PMID 33426623)
- [thiacloprid co-treated with enilconazole] results in decreased expression of MEGF11 mRNA (PMID 33426623)
- [thiacloprid co-treated with clothianidin] results in increased expression of MME mRNA (PMID 33426623)
- [thiacloprid co-treated with enilconazole] results in increased expression of MME mRNA (PMID 33426623)
- astaxanthine inhibits the reaction [thiacloprid results in increased expression of NOS2 mRNA] (PMID 34564187)
- [thiacloprid co-treated with clothianidin] results in decreased expression of SLC6A1 mRNA (PMID 33426623)
- [thiacloprid co-treated with enilconazole] results in decreased expression of SLC6A1 mRNA (PMID 33426623)
- Polysaccharides inhibits the reaction [thiacloprid results in decreased expression of SOD1 mRNA] (PMID 28692354)

Effects on cell and tissue processes:
- astaxanthine inhibits the reaction [thiacloprid results in increased apoptotic process], in Spleen (PMID 34564187)
- thiacloprid results in increased apoptotic process, in Spleen (PMID 34564187)
- Polysaccharides inhibits the reaction [thiacloprid results in decreased cell population proliferation], in Spermatozoa (PMID 28692354)
- thiacloprid results in decreased cell population proliferation, in Spermatozoa (PMID 28692354)
- Polysaccharides inhibits the reaction [thiacloprid results in increased cellular response to DNA damage stimulus], in Testis (PMID 28692354)
- thiacloprid results in increased cellular response to DNA damage stimulus, in Testis (PMID 28692354)
- astaxanthine inhibits the reaction [[thiacloprid results in increased DNA modification] which results in increased abundance of 8-Hydroxy-2'-Deoxyguanosine], in Liver (PMID 34564187)
- astaxanthine inhibits the reaction [[thiacloprid results in increased DNA modification] which results in increased abundance of 8-Hydroxy-2'-Deoxyguanosine], in Spleen (PMID 34564187)
- astaxanthine inhibits the reaction [[thiacloprid results in increased DNA modification] which results in increased abundance of 8-Hydroxy-2'-Deoxyguanosine], in Thymus Gland (PMID 34564187)
- thiacloprid results in increased DNA modification, in Liver (PMID 34564187)
- thiacloprid results in increased DNA modification, in Spleen (PMID 34564187)
- thiacloprid results in increased DNA modification, in Thymus Gland (PMID 34564187)
- [thiacloprid results in increased DNA modification] which results in increased abundance of 8-Hydroxy-2'-Deoxyguanosine, in Liver (PMID 34564187)
- [thiacloprid results in increased DNA modification] which results in increased abundance of 8-Hydroxy-2'-Deoxyguanosine, in Spleen (PMID 34564187)
- [thiacloprid results in increased DNA modification] which results in increased abundance of 8-Hydroxy-2'-Deoxyguanosine, in Thymus Gland (PMID 34564187)
- Polysaccharides inhibits the reaction [thiacloprid affects feeding behavior] (PMID 28692354)
- thiacloprid affects feeding behavior (PMID 28692354)
- Polysaccharides inhibits the reaction [thiacloprid results in decreased glutathione biosynthetic process], in Testis (PMID 28692354)
- Polysaccharides inhibits the reaction [[thiacloprid results in decreased glutathione biosynthetic process] which results in decreased abundance of Glutathione], in Kidney (PMID 31328355)
- thiacloprid results in decreased glutathione biosynthetic process, in Testis (PMID 28692354)
- thiacloprid results in decreased glutathione biosynthetic process, in Kidney (PMID 31328355)
- [thiacloprid results in decreased glutathione biosynthetic process] which results in decreased abundance of Glutathione, in Kidney (PMID 31328355)
- astaxanthine inhibits the reaction [[thiacloprid affects glutathione metabolic process] which results in decreased abundance of Glutathione], in Liver (PMID 34564187)
- astaxanthine inhibits the reaction [[thiacloprid affects glutathione metabolic process] which results in decreased abundance of Glutathione], in Spleen (PMID 34564187)
- astaxanthine inhibits the reaction [[thiacloprid affects glutathione metabolic process] which results in decreased abundance of Glutathione], in Thymus Gland (PMID 34564187)
- thiacloprid affects glutathione metabolic process, in Liver (PMID 34564187)
- thiacloprid affects glutathione metabolic process, in Spleen (PMID 34564187)
- thiacloprid affects glutathione metabolic process, in Thymus Gland (PMID 34564187)
- [thiacloprid affects glutathione metabolic process] which results in decreased abundance of Glutathione, in Liver (PMID 34564187)
- [thiacloprid affects glutathione metabolic process] which results in decreased abundance of Glutathione, in Spleen (PMID 34564187)
- [thiacloprid affects glutathione metabolic process] which results in decreased abundance of Glutathione, in Thymus Gland (PMID 34564187)
- Polysaccharides inhibits the reaction [thiacloprid results in decreased glutathione peroxidase activity], in Testis (PMID 28692354)
- Polysaccharides inhibits the reaction [thiacloprid results in decreased glutathione peroxidase activity], in Kidney (PMID 31328355)
- thiacloprid results in decreased glutathione peroxidase activity, in Testis (PMID 28692354)
- thiacloprid results in decreased glutathione peroxidase activity, in Kidney (PMID 31328355)
- Polysaccharides inhibits the reaction [thiacloprid results in increased inflammatory response], in Kidney (PMID 31328355)
- Polysaccharides inhibits the reaction [thiacloprid results in increased inflammatory response], in Liver (PMID 31328355)
- thiacloprid results in increased inflammatory response, in Kidney (PMID 31328355)
- thiacloprid results in increased inflammatory response, in Liver (PMID 31328355)
- astaxanthine inhibits the reaction [thiacloprid results in increased leukocyte migration involved in inflammatory response], in Liver (PMID 34564187)
- Polysaccharides inhibits the reaction [thiacloprid results in increased leukocyte migration involved in inflammatory response], in Kidney (PMID 31328355)
- Polysaccharides inhibits the reaction [thiacloprid results in increased leukocyte migration involved in inflammatory response], in Liver (PMID 31328355)
- thiacloprid results in increased leukocyte migration involved in inflammatory response, in Kidney (PMID 31328355)
- thiacloprid results in increased leukocyte migration involved in inflammatory response, in Liver (PMID 31328355, 34564187)
- Polysaccharides inhibits the reaction [thiacloprid results in increased lipid catabolic process], in Testis (PMID 28692354)
- Polysaccharides inhibits the reaction [[thiacloprid results in increased lipid catabolic process] which results in increased abundance of Malondialdehyde], in Kidney (PMID 31328355)
- thiacloprid results in increased lipid catabolic process, in Testis (PMID 28692354)
- thiacloprid results in increased lipid catabolic process, in Kidney (PMID 31328355)
- [thiacloprid results in increased lipid catabolic process] which results in increased abundance of Malondialdehyde, in Kidney (PMID 31328355)
- astaxanthine inhibits the reaction [[thiacloprid results in increased lipid oxidation] which results in increased abundance of Malondialdehyde], in Liver (PMID 34564187)
- astaxanthine inhibits the reaction [[thiacloprid results in increased lipid oxidation] which results in increased abundance of Malondialdehyde], in Spleen (PMID 34564187)
- astaxanthine inhibits the reaction [[thiacloprid results in increased lipid oxidation] which results in increased abundance of Malondialdehyde], in Thymus Gland (PMID 34564187)
- thiacloprid results in increased lipid oxidation, in Liver (PMID 34564187)
- thiacloprid results in increased lipid oxidation, in Spleen (PMID 34564187)
- thiacloprid results in increased lipid oxidation, in Thymus Gland (PMID 34564187)
- [thiacloprid results in increased lipid oxidation] which results in increased abundance of Malondialdehyde, in Liver (PMID 34564187)
- [thiacloprid results in increased lipid oxidation] which results in increased abundance of Malondialdehyde, in Spleen (PMID 34564187)
- [thiacloprid results in increased lipid oxidation] which results in increased abundance of Malondialdehyde, in Thymus Gland (PMID 34564187)
- astaxanthine inhibits the reaction [thiacloprid results in increased necrotic cell death], in Spleen (PMID 34564187)
- astaxanthine inhibits the reaction [thiacloprid results in increased necrotic cell death], in Thymus Gland (PMID 34564187)
- thiacloprid results in increased necrotic cell death, in Spleen (PMID 34564187)
- thiacloprid results in increased necrotic cell death, in Thymus Gland (PMID 34564187)
- astaxanthine inhibits the reaction [[thiacloprid affects nitric oxide metabolic process] which results in increased abundance of Nitric Oxide], in Liver (PMID 34564187)
- astaxanthine inhibits the reaction [[thiacloprid affects nitric oxide metabolic process] which results in increased abundance of Nitric Oxide], in Spleen (PMID 34564187)
- astaxanthine inhibits the reaction [[thiacloprid affects nitric oxide metabolic process] which results in increased abundance of Nitric Oxide], in Thymus Gland (PMID 34564187)
- thiacloprid affects nitric oxide metabolic process, in Liver (PMID 34564187)
- thiacloprid affects nitric oxide metabolic process, in Spleen (PMID 34564187)
- thiacloprid affects nitric oxide metabolic process, in Thymus Gland (PMID 34564187)
- [thiacloprid affects nitric oxide metabolic process] which results in increased abundance of Nitric Oxide, in Liver (PMID 34564187)
- [thiacloprid affects nitric oxide metabolic process] which results in increased abundance of Nitric Oxide, in Spleen (PMID 34564187)
- [thiacloprid affects nitric oxide metabolic process] which results in increased abundance of Nitric Oxide, in Thymus Gland (PMID 34564187)
- Polysaccharides inhibits the reaction [thiacloprid results in increased protein oxidation], in Testis (PMID 28692354)
- thiacloprid results in increased protein oxidation, in Testis (PMID 28692354)
- Polysaccharides inhibits the reaction [thiacloprid results in decreased sperm motility], in Epididymis, Spermatozoa (PMID 28692354)
- thiacloprid results in decreased sperm motility, in Epididymis, Spermatozoa (PMID 28692354)
- astaxanthine inhibits the reaction [thiacloprid results in decreased superoxide dismutase activity], in Liver (PMID 34564187)
- astaxanthine inhibits the reaction [thiacloprid results in decreased superoxide dismutase activity], in Spleen (PMID 34564187)
- astaxanthine inhibits the reaction [thiacloprid results in decreased superoxide dismutase activity], in Thymus Gland (PMID 34564187)
- Polysaccharides inhibits the reaction [thiacloprid results in decreased superoxide dismutase activity], in Testis (PMID 28692354)
- Polysaccharides inhibits the reaction [thiacloprid results in increased superoxide dismutase activity], in Liver (PMID 31328355)
- thiacloprid results in decreased superoxide dismutase activity, in Testis (PMID 28692354)
- thiacloprid results in decreased superoxide dismutase activity, in Liver (PMID 34564187)
- thiacloprid results in decreased superoxide dismutase activity, in Spleen (PMID 34564187)
- thiacloprid results in decreased superoxide dismutase activity, in Thymus Gland (PMID 34564187)
- thiacloprid results in increased superoxide dismutase activity, in Liver (PMID 31328355)
- Polysaccharides inhibits the reaction [thiacloprid results in decreased urate biosynthetic process], in Plasma (PMID 31328355)
- thiacloprid results in decreased urate biosynthetic process, in Plasma (PMID 31328355)
- Polysaccharides inhibits the reaction [thiacloprid results in increased urea cycle], in Plasma (PMID 31328355)
- thiacloprid results in increased urea cycle, in Plasma (PMID 31328355)
